Reaction: trans,trans-Farnesyl diphosphate <-> Diphosphate + Aristolochene (SABIO-RK)
Pathways: Biosynthesis of secondary metabolites; Metabolic pathways; Sesquiterpenoid and triterpenoid biosynthesis; Ubiquinone and other terpenoid-quinone biosynthesis
KEGG Reaction: R02307

Aspergillus terreus: aristolochene synthase (EC 4.2.3.9), Ari1 (Q9UR08). Source: Aristolochene synthase: purification, molecular cloning, high-level expression in Escherichia coli, and characterization of the Aspergillus terreus cyclase (PMID 10775423).
  trans,trans-Farnesyl diphosphate => Aristolochene + Diphosphate; tissue mycelium; cofactor Mg2+; rate law Michaelis-Menten; pH 7.5, 30 °C; specific enz. activity 3.933e-07 mol s^-1 g^-1, concentration(Mg2+) 0.005 M, Km(trans,trans-Farnesyl diphosphate) 1.35e-08 ± 1.23e-09 M, kcat/Km(trans,trans-Farnesyl diphosphate) 1.04e+06 M^-1 s^-1, kcat 0.014 ± 0.002 s^-1
  trans,trans-Farnesyl diphosphate => Aristolochene + Diphosphate; tissue mycelium; cofactor Mg2+; rate law Michaelis-Menten; recombinant; pH 7.5, 30 °C; kcat/Km(trans,trans-Farnesyl diphosphate) 1.01e+06 M^-1 s^-1, concentration(Mg2+) 0.005 M, kcat 0.015 ± 0.002 s^-1, Km(trans,trans-Farnesyl diphosphate) 1.48e-08 ± 1.07e-08 M
Aspergillus terreus: aristolochene synthase (EC 4.2.3.9), Ari1 (Q9UR08). Source: Aristolochene synthase: mechanistic analysis of active site residues by site-directed mutagenesis (PMID 15186158).
  trans,trans-Farnesyl diphosphate => Aristolochene + Diphosphate; cofactor Mg2+; rate law Michaelis-Menten; recombinant; pH 8, 30 °C; concentration(Mg2+) 0.005 M, concentration(unknown compound) 1e-09 to 1e-07 M, kcat/Km(trans,trans-Farnesyl diphosphate) 1.3e+05 M^-1 s^-1, Km(trans,trans-Farnesyl diphosphate) 1.3e-07 ± 1e-08 M, kcat 0.0173 ± 0.0007 s^-1
Penicillium roqueforti: aristolochene synthase (EC 4.2.3.9), prx2 (Q03471). Source: Aristolochene synthase: purification, molecular cloning, high-level expression in Escherichia coli, and characterization of the Aspergillus terreus cyclase (PMID 10775423).
  trans,trans-Farnesyl diphosphate => Aristolochene + Diphosphate; cofactor Mg2+; rate law Michaelis-Menten; recombinant; pH 7.5, 30 °C; Km(trans,trans-Farnesyl diphosphate) 5.2e-07 M, concentration(Mg2+) 0.005 M, kcat 0.043 ± 0.002 s^-1, kcat/Km(trans,trans-Farnesyl diphosphate) 8.29e+04 M^-1 s^-1
Penicillium roqueforti: aristolochene synthase (EC 4.2.3.9), prx2 (Q03471). Source: Aristolochene synthase: mechanistic analysis of active site residues by site-directed mutagenesis (PMID 15186158).
  trans,trans-Farnesyl diphosphate => Aristolochene + Diphosphate; cofactor Mg2+; rate law Michaelis-Menten; recombinant; pH 8, 30 °C; concentration(unknown compound) 2.6e-09 to 4e-07 M, kcat/Km(trans,trans-Farnesyl diphosphate) 7.2e+04 M^-1 s^-1, Km(trans,trans-Farnesyl diphosphate) 6e-07 ± 1e-07 M, concentration(Mg2+) 0.005 M, kcat 0.043 ± 0.002 s^-1
  trans,trans-Farnesyl diphosphate => Diphosphate + Aristolochene; cofactor Mg2+
  trans,trans-Farnesyl diphosphate => Aristolochene + Diphosphate; cofactor Mg2+
Penicillium roqueforti: aristolochene synthase (EC 4.2.3.9), prx2 (Q03471). Source: Overexpression in Escherichia coli of soluble aristolochene synthase from Penicillium roqueforti (PMID 8346917).
  trans,trans-Farnesyl diphosphate => Aristolochene + Diphosphate; cofactor Mg2+; rate law Michaelis-Menten; recombinant; pH 7.5, 30 °C; Km(trans,trans-Farnesyl diphosphate) 1.2e-06 ± 3e-07 M, concentration(unknown compound) 5e-10 M s^-1, Vmax 8.333e-07 ± 8.333e-08 mol s^-1 g^-1